Curated chemical-gene interactions, Comparative Toxicogenomics Database
Organism: Homo sapiens

The compound results in decreased expression of protein:
- FSHB, LHB (PMID 11228061)

Interactions in context:
- [the compound co-treated with Contraceptives, Oral, Combined] results in decreased expression of FSHB protein (PMID 11228061)
- [the compound co-treated with Flutamide] results in decreased expression of FSHB protein (PMID 11228061)
- [the compound co-treated with Contraceptives, Oral, Combined] results in decreased expression of LHB protein (PMID 11228061)
- [the compound co-treated with Flutamide] results in decreased expression of LHB protein (PMID 11228061)

Compound: LHRH, Ala(6)-Gly(10)-ethylamide- (MeSH C083781)
